Pathway figure: TGFB signaling induced apoptosis is modulated by the UPR cascade
Paper: Targeted inhibition of endoplasmic reticulum stress: New hope for renal fibrosis. Ben Ke, et al. Mol Med Rep. 2017 Aug;16(2):1014-1020. PMC5562070, F1
Candidate Homo sapiens genes, from OCR of the figure and alias matching: SMAD2, SMAD3, EIF2A, XBP1, SMAD4, ATF4

Caption: TGF-β signaling induced apoptosis is modulated by the UPR cascade. Under severe or prolonged endoplasmic reticulum stress caused by TGF-β signaling, UPR stimulates apoptosis through the following 3 proteins: PERK, IRE1 and ATF4. These proteins increase the expression of transcription factors CHOP, XBP1 and ATF4, which promote apoptosis and upregulate TGF-β1 expression, thus augmenting TGF-β signaling. Additionally, UPR propagates apoptosis via the JNK signaling pathway, which can also be induced by TGF-β. TGF-β, transforming growth factor-β; UPR, unfolded protein response; PERK, protein kinase RNA-like endoplasmic reticulum kinase; IRE1, inositol-requiring enzyme 1; ATF, activating transcription factor; CHOP, CCAAT-enhancer-binding protein homologous protein; XBP1, X-box-binding protein-1; JNK, c-Jun N-terminal kinase; α-SMA, α-smooth muscle actin.
